Pathway figure: Plant Metabolic Gene Clusters: Evolution, Organization, and Their Applications in Synthetic Biology
Paper: Plant Metabolic Gene Clusters: Evolution, Organization, and Their Applications in Synthetic Biology. Revuru Bharadwaj, et al. Front Plant Sci. 2021;12:697318. PMC8418127, F1
Automatic matches of the figure's words to Homo sapiens gene names (unchecked): BRSK2, USP39, MT1A, MT1B, MT1E, MT1F, MT1G, MT1H, MT1JP, MT1M, MT1L, MT1X, MTNR1A, ALG1, MT1IP, AAT1, GPT, CFAP91, ADRA1D

Caption: Biosynthetic pathway of avenacin in the roots of Avena strigosa. Avenacin biosynthesis starts with the conversion of 2,3-oxidosqaulene to β-amyrin by Sad1 (Saponin deficient 1). Conversion of β-amyrin to 12β,13-epoxy 16β, 23-dihydroxy-β-amyrin that occurs in the cytosol is mediated by Sad2, Sad6 and CYP94D65, respectively. 12β,13-epoxy 16β, 23-dihydroxy-β-amyrin is subsequently conjugated with one arabinose and two glucose moieties for the formation of des-acyl avenacin. Two glycosylation steps occur in the cytosol catalyzed by A. strigosa arabinosyltransferase (AsAAT1) and AsUGT91G16 (UDP-glucosyl transferase). The final glucose moiety is added by a unique vacuolar glycosyltransferase A. strigosa transglucosidase 1 (AsTG1). Des-acyl avenacin is acylated by Sad7 aided by acyl donors such as N-methyl anthranilate glucopyranose (NMA-Glc) to form avenacin A1, in the vacuole. NMA-Glc is formed from anthranilic acid through a two-step reaction catalyzed by Sad9 and Sad10, respectively. Genes of the plant metabolic gene cluster encoding enzymatic reactions are indicated in red arrows. Dotted arrows represents multi-step pathway.
